Phospholipid metabolism in Bacillus anthracis (strain A0248)

Class: Lipid metabolism

Member: Phosphate acyltransferase, gene plsX (BAA_4015), UniProt C3P624, EC 2.3.1.274
  a fatty acyl-[ACP] + phosphate = an acyl phosphate + holo-[ACP] [RHEA:42292]
  Location: Cytoplasm
  Evidence for the pathway: by sequence model
